# Acyl-[acyl-carrier-protein]--UDP-N-acetylglucosamine O-acyltransferase (gene LPXA, UniProt B9KDS6, HMDBP13812); also called UDP-N-acetylglucosamine acyltransferase

Organism: Campylobacter lari RM2100
EC: 2.3.1.129
Specific function: Involved in the biosynthesis of lipid A, a phosphorylated glycolipid that anchors the lipopolysaccharide to the outer membrane of the cell.
Domains: Hexapep; (PF00132), Acetyltransf_11 (PF13720)

## Associated metabolites
Lipopolysaccharide

## Pathways
Biosynthesis of cofactors (map01240); Biotin metabolism (map00780); fatty acid biosynthesis (map00061); Fatty acid metabolism (map01212); lipid IV(A) biosynthesis

## Gene Ontology
Biological process: lipid A biosynthetic process
Cellular component: cytoplasm
Molecular function: acyl-[acyl-carrier-protein]-UDP-N-acetylglucosamine O-acyltransferase activity

## References
PMID 18713059